1-methylpyrene
Cricetulus griseus, Comparative Toxicogenomics Database, MeSH C053035

Effects on cell and tissue processes:
- 1-methylpyrene results in increased micronucleus organization, in Lung, Cell Line (PMID 33035519)
